MAP3K7CL (chromosome 21 open reading frame 7)
Signalling relations curated in SPIKE. Organism: Homo sapiens.

Interacts with: GPS2 (IP) [PMID 16189514]; TAB3 (Y2H) [PMID 16189514, 17145710]